Type: chemical
Organism: Homo sapiens

Targets:
- [this chemical] down-regulates the activity of SLC6A2 by chemical inhibition. PMID 9871604
- [this chemical] down-regulates the activity of SLC6A4 by chemical inhibition. PMID 9871604

Regulator: nefazodone
Identifier: CHEBI:7494